MNXR206812: reaction in the MetaNetX namespace

Reaction: R total carnitine (MNXM1563873) [side 1] = R total carnitine (MNXM1563873) [side 2]
Mass and charge balanced. Transport between compartments.
Compounds:
- R total carnitine (MNXM1563873; vmhM:Rtotalcrn), C8H14NO4*, charge 0, SMILES [*]C(=O)O[C@H](CC(=O)[O-])C[N+](C)(C)C

The same reaction in each source database:
- VMH RTOTALCRNt: R total carnitine [cytosol] => R total carnitine [mitochondrion]
